Reaction: ADP-beta-D-ribose (MNXM1104545) + acetate (MNXM26) = H(+) (MNXM1) + 2''-O-acetyl-ADP-D-ribose (MNXM732228) + H2O (WATER)
Mass and charge balanced.
Compounds:
- ADP-beta-D-ribose (MNXM1104545; chebi:191409), C15H23N5O14P2, charge 0, SMILES NC1=C2N=CN([C@@H]3O[C@H](COP(=O)(O)OP(=O)(O)OC[C@H]4O[C@@H](O)[C@H](O)[C@@H]4O)[C@@H](O)[C@H]3O)C2=NC=N1
- acetate (MNXM26; chebi:30089), C2H3O2, charge -1, SMILES CC(=O)[O-]
- H(+) (MNXM1; mnx:PROTON), H, charge 1, SMILES [H+]
- 2''-O-acetyl-ADP-D-ribose (MNXM732228; chebi:83767), C17H23N5O15P2, charge -2, SMILES CC(=O)O[C@H]1C(O)O[C@H](COP(=O)([O-])OP(=O)([O-])OC[C@H]2O[C@@H](N3C=NC4=C(N)N=CN=C43)[C@H](O)[C@@H]2O)[C@H]1O
- H2O (WATER; mnx:WATER), H2O, charge 0, SMILES [H]O[H]

The same reaction in each source database:
- KEGG: O-Acetyl-ADP-ribose + H2O <=> ADP-ribose + Acetate
- MetaCyc: 2''-O-acetyl-ADP-ribose + H2O => ADP-D-ribose + acetate + H+
- Rhea: 2''-O-acetyl-ADP-D-ribose + H2O = ADP-D-ribose + acetate + H(+)
- ModelSEED: H2O + O-Acetyl-ADP-ribose = Acetate + H+ + ADPribose

Names: O-acetyl-ADP-D-ribose carboxylesterase; O-acetyl-ADP-ribose deacetylase
EC numbers: 3.1.1.106 (O-acetyl-ADP-ribose deacetylase)
Source identifiers: KEGG R12391, MetaCyc RXN0-7013, Rhea 57060, ModelSEED rxn45772
MetaNetX MNXR123366
